Organism: Homo sapiens
Source: SignaLink function, function

Members (298):
- ABI1, ABL2, ACP1, ADAM10, ADAM17, AFDN, AKT3, ANKRD6, ANXA5, APC2, APH1A, ARHGAP32, ARRB1, BAMBI, BCL9, BCR, BOC, BTRC, CAPRIN2, CAV1, CBL, CBY1, CCN3, CDC73, CDK5R1, CDO1, CISH, CNKSR1, CNKSR2, CNTN1, CNTN6, COPS5, CREB1, CREBBP, CRIPTO, CRK, CRKL, CSK, CSNK1A1L, CSNK1D, CSNK1G1, CTBP1, CTDNEP1, CTDSP1, CTDSP2, CUL1, CUL3, CYP17A1, DAB1, DAB2
- DACT2, DAXX, DISP1, DISP2, DISP3, DKK1, DNER, DOK1, DOK2, DOK4, DOK5, DOK6, DOK7, DTX1, DTX4, DUSP1, DUSP10, DUSP16, DUSP19, DUSP2, DUSP22, DUSP3, DUSP4, DUSP5, DUSP6, DUSP8, DUSP9, DYRK1A, EEF1A1, EIF2AK2, EIF4E, ELP1, ERBIN, EVC, EVC2, EXTL1, FBXW11, FBXW7, FKBP1A, FLNA, FOXH1, FRAT1, FRS2, FRZB, FYN, GAB2, GALM, GFRA1, GIT1, GLMN
- GPC3, GRB10, GRB14, GRB7, GRK6, GSK3B, HGS, HHAT, HHIP, HIF1A, HIPK2, HYAL2, IFNB1, IGFBP1, IL1R1, IL1RAP, INPP5D, INVS, IRF9, IRS4, ITCH, ITGB6, ITGB8, ITSN1, KAT2A, KREMEN1, KREMEN2, KSR1, KSR2, LAMTOR3, LCK, LFNG, LRIG1, LRP2, LRP6, LTC4S, MACF1, MAGED1, MAML3, MAPK8, MAPK8IP1, MAPK8IP2, MAPK8IP3, MARK1, MARK2, MBIP, MDM2, MED12, MFAP2, MFAP5
- MFNG, MIB1, MIB2, MTMR4, MTSS1, MUC1, NCK1, NCK2, NCOA2, NCOR2, NCSTN, NDP, NEDD4, NEDD4L, NEDD9, NEO1, NEURL1, NGEF, NKD1, NLK, NUMB, NUMBL, NUP153, NUP214, PAG1, PAK1, PAK1IP1, PAK2, PARD6A, PBK, PDGFRB, PEA15, PEBP1, PELI1, PIAS1, PIAS2, PIAS3, PIAS4, PITX2, PKN1, PML, POFUT1, PPM1A, PPP1CA, PPP1CC, PPP1R15A, PPP2CA, PPP2R2A, PPP4C, PPP4R3A
- PRDX1, PRKACA, PRMT1, PROX1, PSEN1, PSEN2, PSENEN, PTEN, PTK2B, PTK6, PTPN1, PTPN11, PTPN2, PTPN6, PTPRB, PTPRC, PTPRF, RAB11A, RAB23, RAC1, RAC2, RACK1, RAD9A, RANBP3, RAP1GAP, RASA1, RB1, RBX1, RLIM, RNF111, RYBP, SAP18, SCO2, SFRP1, SFRP2, SH2B1, SH2B2, SH3RF1, SHB, SHOC2, SIRPA, SIRT1, SMAD4, SMAD7, SMURF1, SMURF2, SNIP1, SNW1, SNX9, SOCS1
- SOCS2, SOCS3, SORBS2, SPAG9, SPOP, SQSTM1, STAM, STAP2, STK11, STK36, STRAP, SUFU, SUMO1, SYNJ1, SYNJ2BP, TAB1, TAB2, TAOK1, TAOK3, TGIF1, TNIP2, TNS2, TPBG, TRAF2, TRAF6, TRIM33, TRIM8, TSC1, TSC2, TYK2, UBE2O, UBR5, UCHL5, USP4, USP7, WDR83, WIF1, WWOX, WWP1, XPO1, YAP1, YTHDC1, YWHAB, YWHAQ, YWHAZ, ZFP36, ZFYVE9, ZRANB2

Category: Co-factor